A compound

[Properties]
  Formula: C15H18O5
  Exact mass: 278.1154
  Mol weight: 278.30

[Classification]
  Phytochemical compounds > Terpenoids > Sesquiterpenoids (C15) > Guaianolide

The compound described above: Artecanin
KEGG compound C09302
Also called: Chrysartemin B

[Cross-references]
  CAS: 29431-84-3
  PubChem: 11493
  ChEBI: 2849
  KNApSAcK: C00000239
  NIKKAJI: J342.378F J39.139E
